curcumin glucoside biosynthesis

14 reactions in ModelSEED biochemistry, ordered through shared intermediates.

1. UDP-glucose:curcumin glucosyltransferase (rxn13967): UDP-glucose + Curcumin => UDP + H+ + Curcumin monoglucoside. EC 2.4.1.-; dG'0 -18.4 +/- 0.5 kcal/mol (eQuilibrator)
2. UDP-glucose:curcumin-monoglucoside glucosyltransferase (rxn14103): UDP-glucose + Curcumin monoglucoside => UDP + H+ + Curcumin diglucoside. EC 2.4.1.-; dG'0 -18.4 +/- 0.5 kcal/mol (eQuilibrator)
3. RXN-7065.c (rxn24234): Curcumin diglucoside + UDP-GLUCOSE <=> UDP + H+ + curcumin 4'-O-beta-D-gentiobiosyl 4''-O-beta-D-glucoside. EC 2.4.1.-; dG'0 -3.6 +/- 0.5 kcal/mol (eQuilibrator)
4. RXN-7067.c (rxn24238): curcumin 4'-O-beta-D-gentiobiosyl 4''-O-beta-D-glucoside + UDP-GLUCOSE <=> UDP + H+ + curcumin 4',4''-O-beta-D-digentiobioside. EC 2.4.1.-; dG'0 -3.6 +/- 0.5 kcal/mol (eQuilibrator)
5. RXN-7067.c.metaexp.CPD-12575 (rxn37280): UDP-glucose + curcumin 4'-O-beta-D-gentiobiosyl 4''-O-beta-D-glucoside <=> UDP + H+ + curcumin 4',4''-O-beta-D-digentiobioside. EC 2.4.1.-; dG'0 -3.0 +/- 0.6 kcal/mol (eQuilibrator)
6. RXN-7062.c (rxn24230): Curcumin + UDP-GLUCOSE => UDP + H+ + Curcumin monoglucoside. EC 2.4.1.-; dG'0 -19.1 +/- 0.4 kcal/mol (eQuilibrator)
7. RXN-7063.c (rxn24231): Curcumin monoglucoside + UDP-GLUCOSE => UDP + H+ + Curcumin diglucoside. EC 2.4.1.-; dG'0 -19.1 +/- 0.4 kcal/mol (eQuilibrator)
8. RXN-7065.c.metaexp.CPD-12575 (rxn37278): UDP-glucose + Curcumin diglucoside <=> UDP + H+ + curcumin 4'-O-beta-D-gentiobiosyl 4''-O-beta-D-glucoside. EC 2.4.1.-; dG'0 -3.0 +/- 0.6 kcal/mol (eQuilibrator)
9. RXN-7064.c (rxn24232): Curcumin monoglucoside + UDP-GLUCOSE <=> UDP + H+ + curcumin 4'-O-beta-D-gentiobioside. EC 2.4.1.-; dG'0 -3.6 +/- 0.5 kcal/mol (eQuilibrator)
10. RXN-7066.c (rxn24236): curcumin 4'-O-beta-D-gentiobioside + UDP-GLUCOSE => UDP + H+ + curcumin 4'-O-beta-D-gentiobiosyl 4''-O-beta-D-glucoside. EC 2.4.1.-; dG'0 -19.1 +/- 0.4 kcal/mol (eQuilibrator)
11. RXN-7064.c.metaexp.CPD-12575 (rxn37277): UDP-glucose + Curcumin monoglucoside <=> UDP + H+ + curcumin 4'-O-beta-D-gentiobioside. EC 2.4.1.-; dG'0 -3.0 +/- 0.6 kcal/mol (eQuilibrator)
12. RXN-7066.c.metaexp.CPD-12575 (rxn37279): UDP-glucose + curcumin 4'-O-beta-D-gentiobioside => UDP + H+ + curcumin 4'-O-beta-D-gentiobiosyl 4''-O-beta-D-glucoside. EC 2.4.1.-; dG'0 -18.4 +/- 0.5 kcal/mol (eQuilibrator)
13. unnamed reaction (rxn43412): UDP-glucose + curcumin 4'-O-beta-D-gentiobioside <=> UDP + H+ + curcumin 4'-O-beta-D-gentiotrioside. dG'0 -3.0 +/- 0.6 kcal/mol (eQuilibrator)
14. unnamed reaction (rxn44588): UDP-glucose + curcumin 4'-O-beta-D-gentiotrioside <=> UDP + H+ + curcumin 4'-O-beta-D-gentiotetraside. dG'0 -3.0 +/- 0.6 kcal/mol (eQuilibrator)

Classes: Polyketide Biosynthesis; Phenylpropanoid Derivative Biosynthesis; Secondary Metabolite Biosynthesis